Oligopeptides
Mus musculus, Comparative Toxicogenomics Database, MeSH D009842

Oligopeptides results in increased activity of protein:
- Gss (PMID 23796539)

Interactions in context:
- Oligopeptides inhibits the reaction [[Galactosamine co-treated with Lipopolysaccharides] results in decreased activity of CAT protein] (PMID 22154906)
- Oligopeptides inhibits the reaction [Lipopolysaccharides results in increased expression of CXCL2 mRNA] (PMID 22154906)
- Oligopeptides inhibits the reaction [Lipopolysaccharides results in increased secretion of CXCL2 protein] (PMID 22154906)
- Oligopeptides inhibits the reaction [Galactose results in increased activity of NOS2 protein] (PMID 23796539)
- Oligopeptides inhibits the reaction [Lipopolysaccharides results in increased expression of NOS2 mRNA] (PMID 22154906)
- Oligopeptides inhibits the reaction [Lipopolysaccharides results in increased localization of RELA protein] (PMID 22154906)
- Oligopeptides inhibits the reaction [Lipopolysaccharides results in increased expression of TNF mRNA] (PMID 22154906)
- Oligopeptides inhibits the reaction [Lipopolysaccharides results in increased secretion of TNF protein] (PMID 22154906)

Effects on cell and tissue processes:
- Oligopeptides affects cellular response to nitric oxide, in Brain (PMID 23796539)
- Oligopeptides results in increased glutathione metabolic process, in Brain (PMID 23796539)
- Oligopeptides inhibits the reaction [Galactose affects positive regulation of cellular response to oxidative stress], in Brain (PMID 23796539)
- Oligopeptides inhibits the reaction [Galactose affects positive regulation of nitric oxide biosynthetic process], in Brain (PMID 23796539)
- Oligopeptides inhibits the reaction [Galactose affects positive regulation of nitric-oxide synthase activity], in Brain (PMID 23796539)
- Oligopeptides affects positive regulation of superoxide dismutase activity, in Brain (PMID 23796539)
- Oligopeptides affects regulation of phosphatidylinositol 3-kinase signaling, in Brain (PMID 23796539)
- Oligopeptides affects regulation of protein kinase B signaling, in Brain (PMID 23796539)
